Measured equilibrium constants and enthalpies of enzyme-catalysed reactions
L-ornithine(aq) + 2-oxoglutarate(aq) = DL-D-1-pyrroline-5-carboxylate(aq) + L-glutamate(aq)
  Strecker H.J.; J. Biol. Chem.; 240 1225 (1965). Method: spectrophotometry. Buffer: potassium phosphate (0.05 mol dm-3).
  - K' 71, T 310.15 K, pH 7.1, rating C

Thermodynamics of the reactions of ornithine-oxo-acid transaminase (EC 2.6.1.13), NIST TECRDB.